Inhibitory effects of supersulfides on the TLR signaling pathway
Supersulfide donors and their therapeutic targets in inflammatory diseases. Tianli Zhang, et al. Front Immunol. 2025;16(NA). PMC12040673, F5

Inhibitory effects of supersulfides on the TLR signaling pathway. Administration of NAC-S2 significantly improved the survival rate of mice subjected to lethal endotoxin shock. Mechanistically, TLR ligands, including zymosan A, polyinosinic-polycytidylic acid sodium salt (poly I:C), and LPS, are recognized by TLR2, TLR3, and TLR4, respectively. TLR activation induces the expression of pro-inflammatory mediators, including TNF-α, IFN-β, and iNOS, through MyD88-dependent or TRIF-dependent signaling pathways. Supersulfide donors, such as NAC-S2, suppress the production of these inflammatory mediators by inhibiting the phosphorylation of signaling proteins. NaHS, sodium hydrosulfide

Text mining of the figure suggests these Homo sapiens genes: TLR4, NLRP3, NEK7
